MTOR: pathway-derived functional interactions
Reactome functional interaction network. Organism: Homo sapiens.

MTOR acts on [activation, catalysis, inhibition, same complex, shared input] AKT1.
MTOR acts on [activation, catalysis] SGK1.
MTOR acts on [activation] CALM3, CLIP1, FKBP1A, IRS1, NFKB1, PPP1CA, PRKCA, RELA, RRN3, SREBF1, STAT3.
MTOR acts on [catalysis] HIF1A, HSF1.
MTOR inhibits (-) [inhibition, same complex, same reaction, shared input] AKT1S1.
MTOR inhibits (-) [inhibition, same complex, shared input] YWHAB.
MTOR is acted on by [activation, catalysis] AKT2.
MTOR is acted on by [activation, same complex, same reaction, shared input] RHEB, RRAGA, RRAGB, RRAGC, RRAGD.
MTOR is acted on by [activation] BCR/ABL FUSION, CASTOR1, CASTOR2, CD79A, CD79B, CDC42, EGF, EGFR, GNA11, GNAQ, GRB2, IL2, PIK3CA, PIK3R1, PIN1, SAMTOR, SESN1, SESN2, SHC1, SOS1, TSC1, TSC2.
MTOR is acted on by [catalysis] AKT3, PRKAA1, PRKAA2, PRKAB1, PRKAB2, PRKAG1, PRKAG2, PRKAG3.
MTOR is acted on by [expression control] FOS, SP1.
MTOR is functionally linked, without direction, to [activation, catalysis, inhibition, same complex, same reaction, shared input] RPS6KB1.
MTOR is functionally linked, without direction, to [activation, catalysis, inhibition] EIF4E, EIF4EBP1.
MTOR is functionally linked, without direction, to [activation, inhibition] DEPDC5, ITFG2, KICS2, KPTN, MIOS, NPRL2, NPRL3, SEC13, SEH1L, SZT2, WDR24, WDR59.
MTOR is functionally linked, without direction, to [catalysis, inhibition] MAF1.
MTOR is functionally linked, without direction, to [same complex, same reaction, shared input] LAMTOR1, LAMTOR2, LAMTOR3, LAMTOR4, LAMTOR5, RPTOR, SLC38A9.
MTOR is functionally linked, without direction, to [same complex, same reaction] MLST8.
MTOR is functionally linked, without direction, to [same complex, shared input] ATG101, ATG13, ATP6V0B, ATP6V0C, ATP6V0D1, ATP6V0D2, ATP6V0E1, ATP6V0E2, ATP6V1A, ATP6V1B1, ATP6V1B2, ATP6V1C1, ATP6V1C2, ATP6V1D, ATP6V1E1, ATP6V1E2, ATP6V1F, ATP6V1G1, ATP6V1G2, ATP6V1G3, ATP6V1H, HSP90AA1, PML, PPARGC1A, PTGES3, RB1CC1, RICTOR, SFN, TCIRG1, TERT, ULK1, ULK2, YWHAE, YWHAG, YWHAH, YWHAQ, YWHAZ, YY1.
MTOR is functionally linked, without direction, to [same complex] DEPTOR, DKC1, MAPKAP1, PRR5.
MTOR is functionally linked, without direction, to [same reaction] CCNE1, CDK2, IL12A, IL12B, IL12RB1, IL12RB2, JAK2, MAPK3, TYK2.
MTOR is inhibited by (-) [inhibition] THEM4, TRIB3.